Regulation of cartilage development enabled by uba2 Drer
Organism: Danio rerio
Type: Gene Ontology causal activity model
Gene products: uba2

Activities:
1. activity of uba2 [mutant phenotype: PMID 34040189]
   is causally upstream of or within regulation of cartilage development [mutant phenotype: PMID 34040189]
2. activity of uba2 [mutant phenotype: PMID 34040189]
   is causally upstream of or within brain development [mutant phenotype: PMID 34040189]
3. activity of uba2 [mutant phenotype: PMID 34040189]
   is causally upstream of or within fin morphogenesis [mutant phenotype: PMID 34040189]
4. activity of uba2 [mutant phenotype: PMID 34040189]
   is causally upstream of or within regulation of neural retina development [mutant phenotype: PMID 34040189]